MNXR149798: lithocholate,[reduced NADPH---hemoprotein reductase]:oxygen oxidoreductase (6beta-hydroxylating)

Reaction: 6beta-hydroxylithocholate + [Oxidized NADPH---hemoprotein reductase] + H2O = [Reduced NADPH---hemoprotein reductase] + O2 + lithocholate
Not balanced or not checked.
Compounds:
- 6beta-hydroxylithocholate (MNXM4420; chebi:58876), C24H39O4, charge -1, SMILES C[C@H](CCC(=O)[O-])[C@H]1CC[C@H]2[C@@H]3C[C@@H](O)[C@@H]4C[C@H](O)CC[C@]4(C)[C@H]3CC[C@]12C
- [Oxidized NADPH---hemoprotein reductase] (MNXM729103; keggC:C03161)
- H2O (WATER; mnx:WATER), H2O, charge 0, SMILES [H]O[H]
- [Reduced NADPH---hemoprotein reductase] (MNXM728239; keggC:C03024)
- O2 (MNXM735438; chebi:15379), O2, charge 0, SMILES O=O
- lithocholate (MNXM741060; chebi:29744), C24H39O3, charge -1, SMILES C[C@H](CCC(=O)[O-])[C@H]1CC[C@H]2[C@@H]3CC[C@@H]4C[C@H](O)CC[C@]4(C)[C@H]3CC[C@]12C
EC numbers: 1.14.14.138 (lithocholate 6beta-hydroxylase)

The same reaction in each source database:
- KEGG R07203 (lithocholate,[reduced NADPH---hemoprotein reductase]:oxygen oxidoreductase (6beta-hydroxylating)): Lithocholic acid + [Reduced NADPH---hemoprotein reductase] + Oxygen <=> Murideoxycholate + [Oxidized NADPH---hemoprotein reductase] + H2O
